Erythromycin B (cpd04056) in ModelSEED biochemistry

formula C37H68NO12, charge 1, mass 718.0; SMILES CC[C@H]1OC(=O)[C@H](C)[C@@H](O[C@H]2C[C@@](C)(OC)[C@@H](O)[C@H](C)O2)[C@H](C)[C@@H](O[C@@H]2O[C@H](C)C[C@H]([NH+](C)C)[C@H]2O)[C@](C)(O)C[C@@H](C)C(=O)[C@H](C)[C@@H](O)[C@H]1C; InChIKey IDRYSCOQVVUBIJ-PPGFLMPOSA-O

Synonyms: (3R,4S,5S,6R,7R,9R,11R,12S,13R,14R)-4-(2,6-dideoxy-3-C-methyl-3-O-methyl-alpha-L-ribo-hexopyranosyloxy)-14-ethyl-7,12-dihydroxy-6-[3,4,6-trideoxy-3-(dimethylazaniumyl)-beta-D-xylo-hexopyranosyloxy]-3,5,7,9,11,13-hexamethyloxacyclotetradecane-2,10-dione; Berythromycin; erythromycin B cation

KEGG C06653; MetaCyc CPD-13805; ChEBI 64279

Formed in:
- Abomacetin <=> Erythromycin B (rxn03810, EC 1.14.13.154)
- H2O [inside] + ATP [inside] + Erythromycin B [inside] => ADP [inside] + Phosphate [inside] + H+ [inside] + Erythromycin B [outside] (rxn18756, EC 3.6.3.44)
Consumed in:
- S-Adenosyl-homocysteine + H+ + Erythromycin B <=> S-Adenosyl-L-methionine + Erythromycin D (rxn03821, EC 2.1.1.254)
- NADPH + O2 + H+ + Erythromycin B => H2O + NADP + Abomacetin (rxn39503)